Reaction: C60 Medium chain length acetylthio Polyhydroxyalkanoate (MNXM1092050) [side 1] = C60 Medium chain length acetylthio Polyhydroxyalkanoate (MNXM1092050) [side 2]
Mass and charge balanced. Transport between compartments.
Compounds:
- C60 Medium chain length acetylthio Polyhydroxyalkanoate (MNXM1092050; biggM:C60atPHA)

The same reaction in each source database:
- BiGG: C60 Medium chain length acetylthio Polyhydroxyalkanoate [model boundary] = C60 Medium chain length acetylthio Polyhydroxyalkanoate [cytosol]

Names: C60atPHA demand

Source identifiers: BiGG DM_C60atPHA_c
MetaNetX MNXR155880
